Relations of Homo sapiens MIR762 in Comparative Toxicogenomics Database, through Pathway Commons

MIR762 is affected by biphenyl-4-amine [PMID 24857880]; sodium arsenite [PMID 34032870].